Complex: TRAF6-TIFA E3 ubiquitin ligase complex
Organism: Homo sapiens
Complex Portal accession: CPX-9621
Assembly: Heterononamer

E3 ubiquitin ligase complex which polyubiquitinaties TRAF6, a required step in NF-kappa-B (P19838) activation.

Properties: TIFA oligomerisation via phosphorylation of Thr-9 occurs by the head-to-tail binding of phosphoarylated Thr-9 and the FHA domain (IPR000253) between the dimers. TRAF6 trimers bind to the three faces along the oligomerisation axis of a phosphorylated TIFA hexamer.

Gene Ontology: ubiquitin ligase complex (GO:0000151); ubiquitin protein ligase activity (GO:0061630); positive regulation of canonical NF-kappaB signal transduction (GO:0043123)

Components:
1. TIFA (TRAF-interacting protein with FHA domain-containing protein A, UniProt Q96CG3), 6 copies
2. TRAF6 (TNF receptor-associated factor 6, UniProt Q9Y4K3), 3 copies

EC: 2.3.2.27
PDB structures: 6A33, 5ZUJ
Evidence: physical interaction evidence used in manual assertion (ECO:0000353); intact:EBI-16161037
References: PMID 15492226, PMID 30378729, PMID 22566686